C5a-C5a:C6a+*-*+S2a:C1a+O5a-C1a+O5a
KEGG reaction class RC02742 (atom-type changes at the reaction centre, the different atoms and the matched atoms)

[Substrate-product pairs]
Pyruvate / Acetyl-CoA

[Reactions]
Pyruvate + CoA + Oxidized flavodoxin <=> Acetyl-CoA + CO2 + Reduced flavodoxin (R10866)
2 Reduced ferredoxin + Acetyl-CoA + CO2 + 2 H+ <=> 2 Oxidized ferredoxin + Pyruvate + CoA (R01196)
Pyruvate + CoA + Oxygen <=> Hydrogen peroxide + Acetyl-CoA + CO2 (R00211)
Acetyl-CoA + Formate <=> CoA + Pyruvate (R00212)
Pyruvate + CoA + NAD+ <=> Acetyl-CoA + CO2 + NADH + H+ (R00209)
Pyruvate + CoA + NADP+ <=> Acetyl-CoA + CO2 + NADPH + H+ (R00210)

[Pathways]
Glycolysis / Gluconeogenesis (rn00010)
Citrate cycle (TCA cycle) (rn00020)
Pyruvate metabolism (rn00620)
Butanoate metabolism (rn00650)
Methane metabolism (rn00680)
Other carbon fixation pathways (rn00720)
Metabolic pathways (rn01100)
Biosynthesis of secondary metabolites (rn01110)
Microbial metabolism in diverse environments (rn01120)
Carbon metabolism (rn01200)
2-Oxocarboxylic acid metabolism (rn01210)

[Orthologs]
pyruvate dehydrogenase E1 component subunit alpha [EC:1.2.4.1] (K00161)
pyruvate dehydrogenase E1 component subunit beta [EC:1.2.4.1] (K00162)
pyruvate dehydrogenase E1 component [EC:1.2.4.1] (K00163)
pyruvate ferredoxin oxidoreductase alpha subunit [EC:1.2.7.1] (K00169)
pyruvate ferredoxin oxidoreductase beta subunit [EC:1.2.7.1] (K00170)
pyruvate ferredoxin oxidoreductase delta subunit [EC:1.2.7.1] (K00171)
pyruvate ferredoxin oxidoreductase gamma subunit [EC:1.2.7.1] (K00172)
2-oxoglutarate/2-oxoacid ferredoxin oxidoreductase subunit alpha [EC:1.2.7.3 1.2.7.11] (K00174)
2-oxoglutarate/2-oxoacid ferredoxin oxidoreductase subunit beta [EC:1.2.7.3 1.2.7.11] (K00175)
2-oxoisovalerate/pyruvate ferredoxin oxidoreductase gamma subunit [EC:1.2.7.7 1.2.7.1] (K00189)
dihydrolipoyl dehydrogenase [EC:1.8.1.4] (K00382)
pyruvate dehydrogenase E2 component (dihydrolipoyllysine-residue acetyltransferase) [EC:2.3.1.12] (K00627)
formate C-acetyltransferase [EC:2.3.1.54] (K00656)
pyruvate-ferredoxin/flavodoxin oxidoreductase [EC:1.2.7.1 1.2.8.1] (K03737)
pyruvate dehydrogenase (NADP+) [EC:1.2.1.51] (K21682)
pyruvate synthase (flavodoxin) subunit A [EC:1.2.8.1] (K28726)
pyruvate synthase (flavodoxin) subunit B [EC:1.2.8.1] (K28727)
pyruvate synthase (flavodoxin) subunit C [EC:1.2.8.1] (K28728)
pyruvate synthase (flavodoxin) subunit D [EC:1.2.8.1] (K28729)
